hesperitin glycoside biosynthesis

Organisms with evidence: Citrus maxima, Citrus x aurantium, Citrus x paradisi, Petunia x hybrida
Source: PlantCyc 17.0

Identifier: PWY-5105
Pathway class: Flavanone Biosynthesis
Linked pathways: (2S)-eriodictyol -> luteolin biosynthesis
Expected taxonomic range: Rutaceae
References: PMID 10552686, 16428836, 15053528, 11746857, 16101151, 15453641, 3355718, 2610472, 10389270, 16412485, 2171434, 10626374, 12232031, 1939145

Summary:
General background: Flavanone glycosides such as the sugar derivatives of hesperetin (this pathway), i.e. and naringenin (naringenin glycoside biosynthesis) are the dominant group of flavonoids found in the genus Citrus [PMID 10552686] [PMID 16428836]. The content of flavanone glycosides and their corresponding aglycones undergoes significant changes upon the attack of the phytopathogen Phytophthora citrophthora, the agent for the brown rot lesion in citrus fruits. It was discussed that these compounds participate in the defense mechanism of Citrus species and may act as fungicides [PMID 15053528]. The 2"-O-rhamnoside of hesperitin, i.e. hesperidin has been investigated with respect to its wide range of pharmacological properties and is regarded as important constituent of the human diet [PMID 11746857]. Both hesperitin and its glycoside hesperidin possess significant antioxidant and radical-scavenging properties [PMID 16101151] [PMID 15453641]. Flavanoides have been employed to investigate their impact on the reduction of lipid peroxidation. It has been demonstrated that e.g. flavanone aglycones such as hesperitin and naringenin have a better potential in their antiperoxidative action than the corresponding glycosides, i.e. hesperidin and naringin [PMID 3355718]. About the pathway: Although hesperitin is a major compound found in the plant family Rutaceae (genus Citrus) and is also present in Asteracea [PMID 2610472] and Fabaceae [PMID 10389270] its biosynthesis is still unknown. The position specific 3'-O-methyltransferase forming homoeriodictyol has been purified [PMID 16412485] but the isolation and characterization of the equivalent 4'-O-methyltransferase, assuming that hesperitin derives from eriodictyol is still lacking. The pathway starts with the formation of hesperitin-7-O-glucoside. The enzyme catalyzing the 7-O-glucosylation of flavanones has been purified from various plants with focus on the formation of naringenin glycosides. However, the isolated enzymes frequently express a comparable turnover rate towards hesperitin, as found in Citrus maxima, Citrus paradisi [PMID 2171434] and Petunia hybrida [PMID 10626374]. In contrast to that the 7-O-glucosyltransferase investigated in Citrus limon specifically glucosylates hesperitin but did not accept naringenin as a substrate. The attachment of L-rhamnose to the various positions of the glucosyl moiety is carried out by position specific flavanone 7-O-glucoside rhamnosyltransferases producing the diglycosyl flavanoids that can accumulate up to 75% of dry weight [PMID 12232031]. The formation of hesperidin from its 7-O-glucoside parallels the observation made for the 7-O-glucosyltransferase in that the UDP-rhamnose:flavanone-7-O-glucoside-2"-O-rhamnosyltransferase glycosylates both naringenin and hesperitin-7-O-glucosides with comparable efficiency [PMID 1939145]. The formation of neohesperidin (together with its naringenin derivative counterpart narirutin) catalyzed by the UDP-rhamnose:flavanone-7-O-glucoside-6"-O-rhamnosyltransferase has been demonstrated however its molecular characterization still requires further research.

Steps:
1. S-adenosyl-L-methionine + (2S)-eriodictyol => H+ + (2S)-hesperetin + S-adenosyl-L-homocysteine (EC 2.1.1; RXN-7754)
   enzyme: eriodictyol 4'-O-methyltransferase [Arabidopsis thaliana], encoded by AT4G26220; evidence: PMID 23416302, 23644174. Note: The CCoAOMT7 (AT4G26220) gene of Arabidopsis thaliana col belongs to a group of Mg2+-dependent low molecular weight (23–27 kDa) methyltransferases with a preference for caffeoyl coenzyme A esters known as CCoAOMTs. The gene was cloned and functionally expressed in Escherichia coli, and the recombinant protein was purified to homogeneity. The purified protein was able to methylate trans-caffeoyl-CoA as expected, but was much more active with luteolin (3-fold) and quercetin (2-fold). The enzyme was also active with the flavanone (2S)-eriodictyol (at half the activity with trans-caffeoyl-CoA). Rather unusally, the enzyme could methylate this substrate at either the 3' or 4' positions,forming homoeriodictyol and (2S)-hesperetin, respectively. The was used as part of an engineered pathway for the production of scopoletin. The recombinant E. coli strain was able to produce 6.6 mg/L scopoletin in 60 h when 1 mM trans-caffeate was fed, indicating that the enzyme is functional in vivo and can utilize the Escherichia coli endogenous S-adenosyl-L-methionine as the methyl donor.
2. UDP-α-D-glucose + (2S)-hesperetin => hesperitin-7-O-β-D-glucoside + UDP (EC 2.4.1.185; RXN-7755)
   enzyme: flavanone 7-O-glucosyltransferase [Petunia x hybrida], gene not recorded; inhibited by UDP
   enzyme: flavanone 7-O-glucosyltransferase [Citrus x paradisi], gene not recorded
3. hesperitin-7-O-β-D-glucoside + UDP-β-L-rhamnose => H+ + neohesperidin + UDP (EC 2.4.1.236; RXN-7760)
   enzyme: flavanone 7-O-glucoside-6"-O-rhamnosyltransferase [Citrus x aurantium], gene not recorded
4. UDP-β-L-rhamnose + hesperitin-7-O-β-D-glucoside => H+ + UDP + hesperidin (EC 2.4.1; RXN-7759)
   enzyme: flavanone 7-O-glucoside-2"-O-rhamnosyltransferase [Citrus maxima], encoded by C12RT1
   follows step 2

Genes (2): AT4G26220, C12RT1
